MNXR122914: reaction in the MetaNetX namespace

Reaction: a reduced flavin + O2 + 7beta-hydroxythalianol = an oxidized flavin + desaturated 7beta-hydroxythalianol + 2 H2O
Not balanced or not checked.
EC numbers: 1.14.19

The same reaction in each source database:
- MetaCyc RXN-9637: 7beta-hydroxythalianol + dioxygen + a reduced [NADPH-hemoprotein reductase] => desaturated 7beta-hydroxythalianol + an oxidized [NADPH-hemoprotein reductase] + 2 H2O
